1-deoxy-D-xylulose 5-phosphate biosynthesis in Mycolicibacterium vanbaalenii (strain DSM 7251 / JCM 13017 / BCRC 16820 / KCTC 9966 / NRRL B-24157 / PYR-1) (Mycobacterium vanbaalenii)

Class: Metabolic intermediate biosynthesis

Sub-pathway: 1-deoxy-D-xylulose 5-phosphate from D-glyceraldehyde 3-phosphate and pyruvate
Step 1 of 1: 1-deoxy-D-xylulose-5-phosphate synthase, gene dxs (Mvan_2477), UniProt A1T7Z0, EC 2.2.1.7
  D-glyceraldehyde 3-phosphate + pyruvate + H(+) = 1-deoxy-D-xylulose 5-phosphate + CO2 [RHEA:12605]
  Cofactors: Mg(2+), thiamine diphosphate
  Evidence for the pathway: by sequence model
